Data on one enzyme class from the literature (BRENDA) (part 8 of 12)

Variants (continued):
- A313T (the mutant displays 20-30% lower catalytic activity than the wild type enzyme); Homo sapiens [Hayakawa 2017]
- A313T (the mutation leads to thermodynamic stability change upon folding); Homo sapiens [Chadha 2015]
- A322G (the mutant shows 75% of wild type activity); Homo sapiens [Shi 2012]
- A322S/V379D (truncated enzyme containing the catalytic domain, mutant shows tyrosine hydroxylation activity); Rattus norvegicus [Daubner 2000]
- A395G (naturally occuring mutation involved in hyperphenylalaninemia and/or in phenylketonuria, overview); Homo sapiens [Daniele 2007]
- A403V (frequent naturally occuring mutation involved in enzyme deficiency and BH4-responsive hyperphenylalaninemia and/or phenylketonuria); Homo sapiens [Zurflueh 2008]
- A403V (naturally occuring mutation involved in hyperphenylalaninemia and/or in phenylketonuria, overview); Homo sapiens [Daniele 2007]
- A403V (the mutant shows wild type activity); Homo sapiens [Shi 2012]
- A403V (the mutation is associated with phenylketonuria); Homo sapiens [Reblova 2015]
- A403V (the mutation leads to mild phenyletonuria); Homo sapiens [Shi 2012]
- A434D (the mutation is associated with phenylketonuria); Homo sapiens [Yu 2014]
- A447P (site-directed mutagenesis, the mutation occurs naturally in phenylketonuria patients from Korea, the mutant shows highly reduced activity compared to the wild-type); Homo sapiens [Kim 2006]
- A447P (the mutation is associated with phenylketonuria); Homo sapiens [Lee 2008]
- A47G (the mutation decreases the affinity of the catalytic domain for L-phenylalanine compared to the wild type); Rattus norvegicus [Zhang 2016]
- C237A (increase of basal activity and affinity for substrate L-phenylalanine); Homo sapiens [Thorolfsson 2003]
- C237D (approx. 3fold higher activity than wild-type); Homo sapiens [Knappskog 1997]
- C237D (increase of basal activity and affinity for substrate L-phenylalanine); Homo sapiens [Thorolfsson 2003]
- C237R (reduced activity, elimination of positive cooperativity); Homo sapiens [Thorolfsson 2003]
- C237S (approx. 2fold higher activity than wild-type); Homo sapiens [Knappskog 1997]
- D139A (the catalytic efficiency for L-phenylalanine is 81fold lower than that of the wild type enzyme); Chromobacterium violaceum [Ronau 2014]
- D139E (the catalytic efficiency for L-phenylalanine is 7fold lower than that of the wild type enzyme); Chromobacterium violaceum [Ronau 2014]
- D139K (inactive); Chromobacterium violaceum [Ronau 2014]
- D139N (the catalytic efficiency for L-phenylalanine is 17fold lower than that of the wild type enzyme); Chromobacterium violaceum [Ronau 2014]
- D143G (mutant with a mild misfolding defect associated with phenylketonuria); Homo sapiens [Dobrowolski 2009b]
- D338Y (the mutation is associated with phenylketonuria); Homo sapiens [Reblova 2015]
- D415N (naturally occuring missense mutation causing a mild phenylketonuria phenotype); Homo sapiens [Bercovich 2008b]
- DELTA1-102 (mutant lacking the first 102 residues corresponding to the N-terminal regulatory domain. 96% of the truncated mutant exist as a tetramer. On coexpression of wild-type-hPAH and the N-terminally truncated form DELTA1-102 (~95% tetramer), heterotetramers, as a result of an assembly of two different homodimers, are isolated. The recovered (wild-type)/(DELTA1-102 mutant)-hPAH heterotetramers reveal a catalytic activity deviating significantly from that calculated by averaging the respective recombinant homotetrameric forms. The heterotetramer assembly also results in conformational changes in the WT-hPAH protomer, as detected by trypsin limited proteolysis); Homo sapiens [Leandro 2011]
- DELTA1-102/DELTAC24 (mutant lacking the first 102 residues corresponding to the N-terminal regulatory domain and the last 24 residues at the C-terminal end corresponding to the tetramerisation motif. 81% of the truncated mutant exist as a dimer and 17% as an aggregated form. On co-expression of wild-type-hPAH (50% tetramer, 10% dimer) and the N- and C-terminally truncated form DELTA1-102/DELTAC24 (80% dimer) no heterodimers is recovered); Homo sapiens [Leandro 2011]
- DELTA1-117 (mutant lacking the first 117 amino acids containing only the catalytic and tetramerization domains: the effects of phenylalanine on the hydrogen/deuterium exchange kinetics are limited to peptides surrounding the binding site for the amino acid substrate); Rattus norvegicus [Li 2010]
- DELTA103-427 (dimeric double-truncated form: the dimeric variant 103-427 shows a Vmax (1980 nmol Tyr/min/mg protein) comparable with that of the non-activated wild-type PAH, which does not change markedly upon L-Phe preincubation (2421 nmol Tyr/min/mg protein)); Homo sapiens [Gersting 2010]
- E178G (exon 6 A533G mutation naturally occuring in phenylketonuria patients from the Cukurova region in Turkey, sequence determination and analysis); Homo sapiens [Lueleyap 2006]
- E178G (the mutant shows 39% activity compared to the wild type enzyme); Homo sapiens [Shen 2016]
- E178G/Q232E (the mutant shows 55% activity compared to the wild type enzyme); Homo sapiens [Shen 2016]
- E221G (the mutation is associated with phenylketonuria); Homo sapiens [Reblova 2015]
- E280A (site-directed mutagenesis of catalytic core mutant DELTA117PheH, 70% reduced activity but unaltered isotopic effects of isotope substrates); Rattus norvegicus [Pavon 2006]
- E280G (the mutation is associated with phenylketonuria); Homo sapiens [Yu 2014]
- E280K (inactive); Homo sapiens [Shi 2012]
- E280K (the mutant shows 2% of wild type activity); Homo sapiens [Shi 2012]
- E280K (the mutation is associated with phenylketonuria); Homo sapiens [Yu 2014, Reblova 2015]
- E330H (site-directed mutagenesis of a metal ligand binding residue, the mutant enzyme shows over 80% reduced activity compared to the wild-type enzyme); Rattus norvegicus [Li 2008]
- E330Q (site-directed mutagenesis of a metal ligand binding residue, the mutant enzyme shows over 80% reduced activity compared to the wild-type enzyme); Rattus norvegicus [Li 2008]
- E390G (the mutant shows 62% activity compared to the wild type enzyme); Homo sapiens [Shen 2016]
- E390G (the mutation is associated with phenylketonuria); Homo sapiens [Reblova 2015]
- E390G/R261Q (the mutant shows 63% activity compared to the wild type enzyme); Homo sapiens [Shen 2016]
- E44Q (the mutation decreases the affinity of the catalytic domain for L-phenylalanine compared to the wild type and leads to loss of activity); Rattus norvegicus [Zhang 2016]
- E76A (the mutation is associated with phenylketonuria); Homo sapiens [Patel 2016]
- E76G (the mutant shows 65% of wild type activity); Homo sapiens [Shi 2012]
- E76G (the mutant shows 85% of wild type activity); Homo sapiens [Shi 2012]
- F161S (the mutant with wild type activity exhibits less than 50% of wild type protein level); Homo sapiens [Shi 2012]
- F161S (the mutation is associated with phenylketonuria); Homo sapiens [Yu 2014]
- F233I (inactive); Homo sapiens [Pecimonova 2017]
- F258A (the mutant shows decreased activity and a marked decrease in the affinity for L-phenylalanine); Chromobacterium violaceum [Ronau 2013]
- F263A (site-directed mutagenesis of catalytic core mutant DELTA117PheH, 85% reduced activity but unaltered isotopic effects of isotope substrates); Rattus norvegicus [Pavon 2006]
- F331S (the mutant shows residual enzymatic activity in vitro compared to the wild type enzyme); Homo sapiens [Pecimonova 2017]
- F382L (naturally occuring mutation and site-directed mutagenesis, the mutant shows 44% reduced activity compared to the wild-type enzyme, analysis of structural alterations); Homo sapiens [Daniele 2008]
- F39C (the mutant enzyme shows reduced activity compared to the wild type); Homo sapiens [Carluccio 2013]
- F39L (the mutant enzyme shows reduced activity compared to the wild type); Homo sapiens [Carluccio 2013]
- F39L (the mutant has approximately 3fold higher specific activity than the wild type enzyme and leads to moderate phenyletonuria); Homo sapiens [Shi 2012]
- F39L/F55fsdelT (naturally occuring mutation in the regulatory domain, that affects enzyme activity and causes an atypical form of phenylketonuria); Homo sapiens [Wang 2007]
- F39L/P281L (naturally occuring mutation in the regulatory domain, that affects enzyme activity and causes the classical form of phenylketonuria); Homo sapiens [Wang 2007]
- F39L/R408W (naturally occuring mutation in the regulatory domain, that affects enzyme activity and causes the classical form of phenylketonuria); Homo sapiens [Wang 2007]
- G103S (site-directed mutagenesis, the mutation occurs naturally in phenylketonuria patients from Korea, the mutant shows highly reduced activity compared to the wild-type); Homo sapiens [Kim 2006]
- G218V (the mutant shows wild type activity); Homo sapiens [Shi 2012]
- G221A (the half-life of the mutant at 50°C is 16.8 min, which is increased by 0.9-times compared to the wild type enzyme); Chromobacterium violaceum [Ye 2016]
- G247R (the mutation is associated with phenylketonuria); Homo sapiens [Lee 2008]
- G247V (the mutant shows 4% of wild type activity); Homo sapiens [Shi 2012]
- G247V (the mutation is associated with phenylketonuria); Homo sapiens [Yu 2014]
- G332E (the mutation is associated with phenylketonuria); Homo sapiens [Lee 2008]
- G332V (site-directed mutagenesis, the mutation occurs naturally in phenylketonuria patients from Korea, inactive mutant); Homo sapiens [Kim 2006]
- G33A (increased basal activity, reduced activation by preincubation with substrate); Homo sapiens [Stokka 2004]
- G33V (increased basal activity, reduced activation by preincubation with substrate); Homo sapiens [Stokka 2004]
- G344D (the mutation is associated with phenylketonuria); Homo sapiens [Lee 2008]
- G46S (naturally occuring mutation in the regulatory domain, that affects enzyme activity and is involved in the disorder hyperphenylalaninemia); Homo sapiens [Wang 2007]
- G46S (the mutant enzyme shows reduced activity compared to the wild type); Homo sapiens [Carluccio 2013]
- G46S (the mutant shows lower allosteric Phe-binding ability compared to the wild type enzyme); Homo sapiens [Carluccio 2016]
- G46S (the mutant with wild type activity exhibits less than 50% of wild type protein level and leads to classic phenyletonuria); Homo sapiens [Shi 2012]
- G46S (the mutation causes phenylketonuria); Homo sapiens [Leandro 2017b]
- G46S (the mutation is associated with phenylketonuria); Homo sapiens [Patel 2016]
- H264Q (mutant of full length enzyme, no tyrosine hydroxylation activity); Rattus norvegicus [Daubner 2000]
- H264Q/V379D (double mutant of full length enzyme, shows significant tyrosine hydroxylation activity); Rattus norvegicus [Daubner 2000]
- H264Q/V379D (truncated enzyme containing the catalytic domain, mutant shows tyrosine hydroxylation activity); Rattus norvegicus [Daubner 2000]
- H264Q/Y277H/V379D (triple mutant of full length enzyme, shows significant tyrosine hydroxylation activity); Rattus norvegicus [Daubner 2000]
- H264Q/Y277H/V379D (truncated enzyme containing the catalytic domain, mutant shows tyrosine hydroxylation activity); Rattus norvegicus [Daubner 2000]
- H271Q (naturally occuring knockout missense mutation leading to a severe phenylketonuria phenotype); Homo sapiens [Bercovich 2008b]
- H285E (site-directed mutagenesis of a metal ligand binding residue, the mutant enzyme shows over 80% reduced activity compared to the wild-type enzyme); Rattus norvegicus [Li 2008]
- H285Q (site-directed mutagenesis of a metal ligand binding residue, the mutant enzyme shows 80% reduced activity compared to the wild-type enzyme); Rattus norvegicus [Li 2008]
- H290E (site-directed mutagenesis of a metal ligand binding residue, the mutant enzyme shows over 80% reduced activity compared to the wild-type enzyme); Rattus norvegicus [Li 2008]
- H290Q (site-directed mutagenesis of a metal ligand binding residue, the mutant enzyme shows over 80% reduced activity compared to the wild-type enzyme); Rattus norvegicus [Li 2008]
- H64N (the mutation decreases the affinity of the catalytic domain for L-phenylalanine compared to the wild type); Rattus norvegicus [Zhang 2016]
- I174T (heteromeric hPAH (wild-type + mutant) shows: significantly decreased Vmax values compared to wild-type, significantly increased Km values (substrate: S-carboxymethyl-L-cysteine or L-Phe) compared to wild-type); Homo sapiens [Boonyapiwat 2011]
- I174T (the mutation results in the classical phenylketonuria phenotype expressing 0.2-1.8% of the wild type PAH activity when using L-phenylalanine as substrate, and has less 0.1% of the wild type PAH activity when S-carboxymethyl-L-cysteine is used as the substrate); Homo sapiens [Steventon 2009b]
- I174V (naturally occuring missense mutation causing a mild phenylketonuria phenotype); Homo sapiens [Bercovich 2008b]
- I224T (the mutation is associated with phenylketonuria); Homo sapiens [Reblova 2015]
- I234D (mutant shows decreased kcat value for 6,7-dimethyltetrahydropterin compared to the wild type enzyme); Chromobacterium violaceum [Panay 2008]
- I306V (the mutation is associated with phenylketonuria); Homo sapiens [Reblova 2015]
- I65S (the mutant enzyme shows reduced activity compared to the wild type); Homo sapiens [Carluccio 2013]
- I65S (the mutation is associated with phenylketonuria); Homo sapiens [Patel 2016]
- I65T (22% of wild-type phenylalanine hydroxylase activity); Homo sapiens [Leandro 2000]
- I65T (frequent naturally occuring mutation involved in enzyme deficiency and BH4-responsive hyperphenylalaninemia and/or phenylketonuria); Homo sapiens [Zurflueh 2008]
- I65T (heteromeric hPAH (wild-type + mutant) shows: significantly decreased Vmax values compared to wild-type, significantly increased Km values (substrate: S-carboxymethyl-L-cysteine) no difference in Km (L-Phe) compared to wild-type); Homo sapiens [Boonyapiwat 2011]
- I65T (naturally occuring mutation involved in hyperphenylalaninemia of heterozygous patients, sequence analysis, the heterologous mutant shows reduced activity compared to the wild-type enzyme); Homo sapiens [Leandro 2006]
- I65T (site-directed mutagenesis, the mutant shows reduced activity compared to the wild-type enzyme, but the mutant can be rescued by co-expression of chaperones GroEL and GroES); Homo sapiens [Nascimento 2008]
- I65T (the S-oxidation of S-carboxymethyl-L-cysteine is dramatically reduced in the 5,6,7,8-tetrahydro-L-biopterin responsive mutant I65T possessing 1.2-2.0% of the wild type PAH activity when S-carboxymethyl-L-cysteine is used as substrate and expressing 23-76% of the wild type PAH activity when L-phenylalanine is used as the substrate); Homo sapiens [Steventon 2009b]
- I65T (the mutant enzyme shows reduced activity compared to the wild type); Homo sapiens [Carluccio 2013]
- I65T (the mutant shows 33% activity compared to the wild type enzyme); Homo sapiens [Shen 2016]
- I65T (the mutant shows increased specific activity using L-phenylalanine as substrate and decreased specific activity using S-carboxymethyl-L-cysteine compared to the wild type enzyme); Homo sapiens [Steventon 2009a]
- I65T (the mutant with wild type activity exhibits less than 50% of wild type protein level and leads to moderate phenyletonuria); Homo sapiens [Shi 2012]
- I65T (the mutation is associated with phenylketonuria); Homo sapiens [Lee 2008, Yu 2014]
- I65T/R261Q (the mutant shows 19.5% activity compared to the wild type enzyme); Homo sapiens [Shen 2016]
- I65T/R408W (naturally occuring mutation in the regulatory domain, that affects enzyme activity and causes the classical form of phenylketonuria); Homo sapiens [Wang 2007]
- I65T/R408W (naturally occuring mutation involved in phenylketonuria); Homo sapiens [Dobrowolski 2007]
- I65T/R408W (the mutant shows 15% activity compared to the wild type enzyme); Homo sapiens [Shen 2016]
- I65T/R68S (naturally occuring mutation in the regulatory domain, that affects enzyme activity and causes a mild form of phenylketonuria); Homo sapiens [Wang 2007]
- I65V (the mutant enzyme shows reduced activity compared to the wild type); Homo sapiens [Carluccio 2013]
- I95F (naturally occuring missense mutation causing a mild phenylketonuria phenotype); Homo sapiens [Bercovich 2008b]
- I97L (naturally occuring mutation in the regulatory domain, that affects enzyme activity and is involved in the disorder hyperphenylalaninemia); Homo sapiens [Wang 2007]
- K113P (increased basal activity, reduced activation by preincubation with substrate, increase in positive cooperativity); Homo sapiens [Stokka 2004]
- K398K (naturally occuring mutation); Homo sapiens [Daniele 2008]
- K398N (naturally occuring mutation and site-directed mutagenesis, the mutant shows 45% reduced activity compared to the wild-type enzyme, analysis of structural alterations); Homo sapiens [Daniele 2008]
- K42I (the mutant shows 12% of wild type activity); Homo sapiens [Shi 2012]
- K94R (the half-life of the mutant at 50°C is 26.2 min, which is increased by 1.9-times compared to the wild type enzyme); Chromobacterium violaceum [Ye 2016]
- K94R/G221A (the residual activity of the mutant is improved to 65.6% after keeping at 50°C for 1 h, which is 6.6 time higher than the wild type enzyme); Chromobacterium violaceum [Ye 2016]
- L101A (the mutant shows 26% relative L-tryptophan hydroxylation activity compared to the wild type enzyme); Chromobacterium violaceum [Kino 2009]
- L101C (the mutant shows 47% relative L-tryptophan hydroxylation activity compared to the wild type enzyme); Chromobacterium violaceum [Kino 2009]
- L101D (the mutant shows 5% relative L-tryptophan hydroxylation activity compared to the wild type enzyme); Chromobacterium violaceum [Kino 2009]
- L101E (the mutant shows 9% relative L-tryptophan hydroxylation activity compared to the wild type enzyme); Chromobacterium violaceum [Kino 2009]
- L101F (the mutant shows 133% relative L-tryptophan hydroxylation activity compared to the wild type enzyme); Chromobacterium violaceum [Kino 2009]
- L101G (the mutant shows 20% relative L-tryptophan hydroxylation activity compared to the wild type enzyme); Chromobacterium violaceum [Kino 2009]
- L101H (the mutant shows 16% relative L-tryptophan hydroxylation activity compared to the wild type enzyme); Chromobacterium violaceum [Kino 2009]
- L101I (the mutant shows 51% relative L-tryptophan hydroxylation activity compared to the wild type enzyme); Chromobacterium violaceum [Kino 2009]
- L101K (the mutant shows 29% relative L-tryptophan hydroxylation activity compared to the wild type enzyme); Chromobacterium violaceum [Kino 2009]
- L101M (the mutant shows 102% relative L-tryptophan hydroxylation activity compared to the wild type enzyme); Chromobacterium violaceum [Kino 2009]
- L101N (the mutant shows 15% relative L-tryptophan hydroxylation activity compared to the wild type enzyme); Chromobacterium violaceum [Kino 2009]
- L101P (the mutant shows 9% relative L-tryptophan hydroxylation activity compared to the wild type enzyme); Chromobacterium violaceum [Kino 2009]
- L101Q (the mutant shows 30% relative L-tryptophan hydroxylation activity compared to the wild type enzyme); Chromobacterium violaceum [Kino 2009]
- L101R (the mutant shows 29% relative L-tryptophan hydroxylation activity compared to the wild type enzyme); Chromobacterium violaceum [Kino 2009]
- L101S (the mutant shows 28% relative L-tryptophan hydroxylation activity compared to the wild type enzyme); Chromobacterium violaceum [Kino 2009]
- L101T (the mutant shows 26% relative L-tryptophan hydroxylation activity compared to the wild type enzyme); Chromobacterium violaceum [Kino 2009]
- L101V (the mutant shows 26% relative L-tryptophan hydroxylation activity compared to the wild type enzyme); Chromobacterium violaceum [Kino 2009]
- L101W (the mutant shows 55% relative L-tryptophan hydroxylation activity compared to the wild type enzyme); Chromobacterium violaceum [Kino 2009]
- L101Y (the mutant shows 153% relative L-tryptophan hydroxylation activity compared to the wild type enzyme); Chromobacterium violaceum [Kino 2009]
- L101Y/W180F (the double mutant displays higher L-tryptophan hydroxylation activity than the wild type enzyme with a 5.2fold increase in kcat); Chromobacterium violaceum [Kino 2009]
- L197F (naturally occuring knockout missense mutation leading to a severe phenylketonuria phenotype); Homo sapiens [Bercovich 2008b]
- L212P (naturally occuring mutation involved in phenylketonuria); Homo sapiens [Dobrowolski 2007]
- L212P (the mutant shows about 20% activity compared to the wild type enzyme); Homo sapiens [Meisburger 2016]
- L213P (the mutation is associated with phenylketonuria); Homo sapiens [Reblova 2015]
- L249F (the mutant shows about 55% activity compared to the wild type enzyme); Homo sapiens [Meisburger 2016]
- L249F (the mutation is associated with phenylketonuria); Homo sapiens [Reblova 2015]
- L249P (the mutant shows about 5% activity compared to the wild type enzyme); Homo sapiens [Meisburger 2016]
- L249P (the mutation is associated with phenylketonuria); Homo sapiens [Reblova 2015]
- L255S (the mutant shows 3% of wild type activity); Homo sapiens [Shi 2012]
- L255S (the mutation is associated with phenylketonuria); Homo sapiens [Yu 2014]
- L255V (the mutant shows 13% of wild type activity); Homo sapiens [Shi 2012]
- L293M (site-directed mutagenesis, the mutation occurs naturally in phenylketonuria patients from Korea, the mutant shows reduced activity and no response to tetrahydrobiopterin compared to the wild-type); Homo sapiens [Kim 2006]
- L293M (truncated enzyme containing the catalytic domain, mutant shows tyrosine hydroxylation activity); Rattus norvegicus [Daubner 2000]
- L311P (the mutant with wild type activity exhibits less than 50% of wild type protein level and leads to classic phenyletonuria); Homo sapiens [Shi 2012]
- L311P (the mutation is associated with phenylketonuria); Homo sapiens [Reblova 2015]
- L348V (25% activity after expression in Escherichia coli in the absence of GroESL, 55% in the presence of GroESL, 77% activity after expression in COS cells at 27°C); Homo sapiens [Gamez 2000]
- L348V (the mutant retains significant catalytic activity yet is observed in classic and moderate phenylketonuria patients); Homo sapiens [Dobrowolski 2009b]
- L348V (the mutant shows 38% of wild type activity); Homo sapiens [Shi 2012]
- L348V (the mutation is associated with phenylketonuria); Homo sapiens [Yu 2014, Reblova 2015]
- L358F (the mutant shows residual enzymatic activity in vitro compared to the wild type enzyme); Homo sapiens [Pecimonova 2017]
- L41F (the mutant shows 10% of wild type activity); Homo sapiens [Shi 2012]
- L48S (frequent naturally occuring mutation involved in enzyme deficiency and BH4-responsive hyperphenylalaninemia and/or phenylketonuria); Homo sapiens [Zurflueh 2008]
- L48S (naturally occuring mutation involved in hyperphenylalaninemia and/or in phenylketonuria, overview); Homo sapiens [Daniele 2007]
- L48S (the mutant has approximately 3fold higher specific activity than the wild type enzyme and leads to moderate phenyletonuria); Homo sapiens [Shi 2012]
- L48S (the mutant shows 39% activity compared to the wild type enzyme); Homo sapiens [Shen 2016]
- L48S (the mutation is associated with phenylketonuria); Homo sapiens [Lee 2008]
- L48S/R261Q (the mutant shows 35% activity compared to the wild type enzyme); Homo sapiens [Shen 2016]
- L48V (the mutation decreases the affinity of the catalytic domain for L-phenylalanine compared to the wild type); Rattus norvegicus [Zhang 2016]
- L62V (the mutation decreases the affinity of the catalytic domain for L-phenylalanine compared to the wild type and leads to loss of activity); Rattus norvegicus [Zhang 2016]
- N223D (low basal activity, little activation by preincubation with substrate, increase in positive cooperativity); Homo sapiens [Stokka 2004]
- N223Y (naturally occuring mutation and site-directed mutagenesis, the mutant shows 30% reduced activity compared to the wild-type enzyme, analysis of structural alterations); Homo sapiens [Daniele 2008]
- N32D (low basal activity, close to normal activation by preincubation with substrate); Homo sapiens [Stokka 2004]
- N426D (low basal activity, close to normal activation by preincubation with substrate); Homo sapiens [Stokka 2004]
- P122Q (the mutant with wild type activity exhibits less than 50% of wild type protein level); Homo sapiens [Shi 2012]
- P225T (naturally occuring knockout missense mutation leading to a severe phenylketonuria phenotype); Homo sapiens [Bercovich 2008b]
- P225T (the mutation is associated with phenylketonuria); Homo sapiens [Reblova 2015]
- P244L (the mutant shows 68% of wild type activity); Homo sapiens [Shi 2012]
- P281L (exon 7 C842T mutation naturally occuring in phenylketonuria patient from the Cukurova region in Turkey, sequence determination and analysis); Homo sapiens [Lueleyap 2006]
- P281L (inactive); Homo sapiens [Shi 2012]
- P281L (naturally occuring missense mutation causing a severe phenylketonuria phenotype); Homo sapiens [Bercovich 2008b]
- P281L (naturally occuring mutation involved in hyperphenylalaninemia and/or in phenylketonuria, overview); Homo sapiens [Daniele 2007]
- P281L (the mutation is associated with phenylketonuria); Homo sapiens [Lee 2008, Yu 2014, Reblova 2015]
- P281S (the mutation is associated with phenylketonuria); Homo sapiens [Reblova 2015]
- P366H (naturally occuring mutation involved in hyperphenylalaninemia and/or in phenylketonuria, overview); Homo sapiens [Daniele 2007]
- P384S (the mutant shows 76% activity compared to the wild type enzyme); Homo sapiens [Shen 2016]
- P384S/R408W (the mutant shows 56.1% activity compared to the wild type enzyme); Homo sapiens [Shen 2016]
- P416Q (the mutant retains significant catalytic activity yet is observed in classic and moderate phenylketonuria patients); Homo sapiens [Dobrowolski 2009b]
- P69S (site-directed mutagenesis, the mutation occurs naturally in phenylketonuria patients from Korea, the mutant shows reduced activity compared to the wild-type); Homo sapiens [Kim 2006]
- Q215K/N216Y (humanized mutant Q215K/N216Y of cePAH binds 1.4 L-Phe/subunit. This mutant also displays high catalytic activity and certain positive cooperativity for L-Phe. Km for cofactor tetrahydrobiopterin higher compared to wild-type, [S]0.5 (L-Phe) lower compared to wild-type, Vmax (L-Phe) higher compared to wild-type); Caenorhabditis elegans [Flydal 2010]
- Q232E (the mutant shows 42% activity compared to the wild type enzyme); Homo sapiens [Shen 2016]
- Q232X (the mutation is associated with phenylketonuria); Homo sapiens [Yu 2014]
- Q419R (naturally occuring mutation and site-directed mutagenesis, the mutant shows 29% reduced activity compared to the wild-type enzyme, analysis of structural alterations); Homo sapiens [Daniele 2008]

Enzyme: EC 1.14.16.1: phenylalanine 4-monooxygenase.

References:
[Daubner 2000] Daubner, S.C.; Melendez, J.; Fitzpatrick, P.F. Reversing the substrate specificities of phenylalanine and tyrosine hydroxylase: aspartate 425 of tyrosine hydroxylase is essential for L-DOPA formation (2000), Biochemistry, 39, 9652-9661.
[Knappskog 1997] Knappskog, P.M.; Martinez, A. Effect of mutations at Cys237 on the activation state and activity of human phenylalanine hydroxylase (1997), FEBS Lett., 409, 7-11.
[Gamez 2000] Gamez, A.; Perez, B.; Ugarte, M.; Desviat, L.R. Expression analysis of phenylketonuria mutations: effect on folding and stability of the phenylalanine hydroxylase protein (2000), J. Biol. Chem., 275, 29737-29742.
[Leandro 2000] Leandro, P.; Rivera, I.; Lechner, M.C.; de Almeida, I.T.; Konecki, D. The V388M mutation results in a kinetic variant form of phenylalanine hydroxylase (2000), Mol. Genet. Metab., 69, 204-212.
[Thorolfsson 2003] Thorolfsson, M.; Teigen, K.; Martinez, A. Activation of phenylalanine hydroxylase: effect of substitutions at Arg68 and Cys237 (2003), Biochemistry, 42, 3419-3428.
[Stokka 2004] Stokka, A.J.; Carvalho, R.N.; Barroso, J.F.; Flatmark, T. Probing the role of crystallographically defined/predicted hinge-bending regions in the substrate-induced global conformational transition and catalytic activation of human phenylalanine hydroxylase by single-site mutagenesis (2004), J. Biol. Chem., 279, 26571-26580.
[Pavon 2006] Pavon, J.A.; Fitzpatrick, P.F. Insights into the catalytic mechanisms of phenylalanine and tryptophan hydroxylase from kinetic isotope effects on aromatic hydroxylation (2006), Biochemistry, 45, 11030-11037.
[Leandro 2006] Leandro, J.; Nascimento, C.; Tavares de Almeida, I.; Leandro, P. Co-expression of different subunits of human phenylalanine hydroxylase: Evidence of negative interallelic complementation (2006), Biochim. Biophys. Acta, 1762, 544-550.
[Kim 2006] Kim, S.W.; Jung, J.; Oh, H.J.; Kim, J.; Lee, K.S.; Lee, D.H.; Park, C.; Kimm, K.; Koo, S.K.; Jung, S.C. Structural and functional analyses of mutations of the human phenylalanine hydroxylase gene (2006), Clin. Chim. Acta, 365, 279-287.
[Lueleyap 2006] Lueleyap, H.U.; Alptekin, D.; Pazarba?i, A.; Kasap, M.; Kasap, H.; Demirhindi, H.; Mungan, N.; Ozer, G.; Froster, U.G. The importance of arginine mutation for the evolutionary structure and function of phenylalanine hydroxylase gene (2006), Mutat. Res., 601, 39-45.
[Daniele 2007] Daniele, A.; Cardillo, G.; Pennino, C.; Carbone, M.T.; Scognamiglio, D.; Correra, A.; Pignero, A.; Castaldo, G.; Salvatore, F. Molecular epidemiology of phenylalanine hydroxylase deficiency in Southern Italy: a 96% detection rate with ten novel mutations (2007), Ann. Hum. Genet., 71, 185-193.
[Li 2008] Li, J.; Fitzpatrick, P.F. Characterization of metal ligand mutants of phenylalanine hydroxylase: Insights into the plasticity of a 2-histidine-1-carboxylate triad (2008), Arch. Biochem. Biophys., 475, 164-168.
[Daniele 2008] Daniele, A.; Cardillo, G.; Pennino, C.; Carbone, M.T.; Scognamiglio, D.; Esposito, L.; Correra, A.; Castaldo, G.; Zagari, A.; Salvatore, F. Five human phenylalanine hydroxylase proteins identified in mild hyperphenylalaninemia patients are disease-causing variants (2008), Biochim. Biophys. Acta, 1782, 378-384.
[Wang 2007] Wang, L.; Surendran, S.; Michals-Matalon, K.; Bhatia, G.; Tanskley, S.; Koch, R.; Grady, J.; Tyring, S.K.; Stevens, R.C.; Guttler, F.; Matalon, R. Mutations in the regulatory domain of phenylalanine hydroxylase and response to tetrahydrobiopterin (2007), Genet. Test., 11, 174-178.
[Zurflueh 2008] Zurflueh, M.R.; Zschocke, J.; Lindner, M.; Feillet, F.; Chery, C.; Burlina, A.; Stevens, R.C.; Thoeny, B.; Blau, N. Molecular genetics of tetrahydrobiopterin-responsive phenylalanine hydroxylase deficiency (2008), Hum. Mutat., 29, 167-175.
[Bercovich 2008b] Bercovich, D.; Elimelech, A.; Zlotogora, J.; Korem, S.; Yardeni, T.; Gal, N.; Goldstein, N.; Vilensky, B.; Segev, R.; Avraham, S.; Loewenthal, R.; Schwartz, G.; Anikster, Y. Genotype-phenotype correlations analysis of mutations in the phenylalanine hydroxylase (PAH) gene (2008), J. Hum. Genet., 53, 407-418.
[Dobrowolski 2007] Dobrowolski, S.F.; Ellingson, C.; Coyne, T.; Grey, J.; Martin, R.; Naylor, E.W.; Koch, R.; Levy, H.L. Mutations in the phenylalanine hydroxylase gene identified in 95 patients with phenylketonuria using novel systems of mutation scanning and specific genotyping based upon thermal melt profiles (2007), Mol. Genet. Metab., 91, 218-227.
[Nascimento 2008] Nascimento, C.; Leandro, J.; Tavares de Almeida, I.; Leandro, P. Modulation of the activity of newly synthesized human phenylalanine hydroxylase mutant proteins by low-molecular-weight compounds (2008), Protein J., 27, 392-400.
[Panay 2008] Panay, A.J.; Fitzpatrick, P.F. Kinetic isotope effects on aromatic and benzylic hydroxylation by Chromobacterium violaceum phenylalanine hydroxylase as probes of chemical mechanism and reactivity (2008), Biochemistry, 47, 11118-11124.
[Lee 2008] Lee, Y.W.; Lee, D.H.; Kim, N.D.; Lee, S.T.; Ahn, J.Y.; Choi, T.Y.; Lee, Y.K.; Kim, S.H.; Kim, J.W.; Ki, C.S. Mutation analysis of PAH gene and characterization of a recurrent deletion mutation in Korean patients with phenylketonuria (2008), Exp. Mol. Med., 40, 533-540.
[Steventon 2009a] Steventon, G.B.; Mitchell, S.C. Phenylalanine 4-monooxygenase and the role of endobiotic metabolism enzymes in xenobiotic biotransformation (2009), Expert. Opin. Drug Metab. Toxicol., 5, 1213-1221.
[Kino 2009] Kino, K.; Hara, R.; Nozawa, A. Enhancement of L-tryptophan 5-hydroxylation activity by structure-based modification of L-phenylalanine 4-hydroxylase from Chromobacterium violaceum (2009), J. Biosci. Bioeng., 108, 184-189.
[Dobrowolski 2009b] Dobrowolski, S.F.; Pey, A.L.; Koch, R.; Levy, H.; Ellingson, C.C.; Naylor, E.W.; Martinez, A. Biochemical characterization of mutant phenylalanine hydroxylase enzymes and correlation with clinical presentation in hyperphenylalaninaemic patients (2009), J. Inherit. Metab. Dis., 32, 10-21.
[Steventon 2009b] Steventon, G.B.; Mitchell, S.C.; Perez, B.; Desviat, L.R.; Ugarte, M. The activity of wild type and mutant phenylalanine hydroxylase with respect to the C-oxidation of phenylalanine and the S-oxidation of S-carboxymethyl-L-cysteine (2009), Mol. Genet. Metab., 96, 27-31.
[Flydal 2010] Flydal, M.I.; Mohn, T.C.; Pey, A.L.; Siltberg-Liberles, J.; Teigen, K.; Martinez, A. Superstoichiometric binding of L-Phe to phenylalanine hydroxylase from Caenorhabditis elegans: evolutionary implications (2010), Amino Acids, 39, 1463-1475.
[Li 2010] Li, J.; Dangott, L.J.; Fitzpatrick, P.F. Regulation of phenylalanine hydroxylase: conformational changes upon phenylalanine binding detected by hydrogen/deuterium exchange and mass spectrometry (2010), Biochemistry, 49, 3327-3335.
[Leandro 2011] Leandro, J.; Leandro, P.; Flatmark, T. Heterotetrameric forms of human phenylalanine hydroxylase: co-expression of wild-type and mutant forms in a bicistronic system (2011), Biochim. Biophys. Acta, 1812, 602-612.
[Gersting 2010] Gersting, S.W.; Staudigl, M.; Truger, M.S.; Messing, D.D.; Danecka, M.K.; Sommerhoff, C.P.; Kemter, K.F.; Muntau, A.C. Activation of phenylalanine hydroxylase induces positive cooperativity toward the natural cofactor (2010), J. Biol. Chem., 285, 30686-30697.
[Boonyapiwat 2011] Boonyapiwat, B.; Mitchell, S.; Steventon, G. Recombinant heteromeric phenylalanine monooxygenase and the oxygenation of carbon and sulfur substrates (2011), J. Pharm. Pharmacol., 63, 558-564.
[Ronau 2013] Ronau, J.A.; Paul, L.N.; Fuchs, J.E.; Corn, I.R.; Wagner, K.T.; Liedl, K.R.; Abu-Omar, M.M.; Das, C. An additional substrate binding site in a bacterial phenylalanine hydroxylase (2013), Eur. Biophys. J., 42, 691-708.
[Carluccio 2013] Carluccio, C.; Fraternali, F.; Salvatore, F.; Fornili, A.; Zagari, A. Structural features of the regulatory ACT domain of phenylalanine hydroxylase (2013), PLoS ONE, 8, e79482.
[Shi 2012] Shi, Z.; Sellers, J.; Moult, J. Protein stability and in vivo concentration of missense mutations in phenylalanine hydroxylase (2012), Proteins, 80, 61-70.
[Ronau 2014] Ronau, J.A.; Paul, L.N.; Fuchs, J.E.; Liedl, K.R.; Abu-Omar, M.M.; Das, C. A conserved acidic residue in phenylalanine hydroxylase contributes to cofactor affinity and catalysis (2014), Biochemistry, 53, 6834-6848 .
[Hayakawa 2017] Hayakawa, D.; Yamaotsu, N.; Nakagome, I.; Ozawa, S.I.; Yoshida, T.; Hirono, S. In silico analyses of the effects of a point mutation and a pharmacological chaperone on the thermal fluctuation of phenylalanine hydroxylase (2017), Biophys. Chem., 228, 47-54 .
[Ye 2016] Ye, S.; Zhou, L.; Zhou, Z. Thermal stability improvement for phenylalanine hydroxylase by site-directed mutagenesis (2016), Chin. J. Biotechnol., 32, 1243-1254 .
[Leandro 2017b] Leandro, J.; Saraste, J.; Leandro, P.; Flatmark, T. PKU mutation p.G46S prevents the stereospecific binding of L-phenylalanine to the dimer of human phenylalanine hydroxylase regulatory domain (2017), FEBS open bio, 7, 195-203 .
[Pecimonova 2017] Pecimonova, M.; Polak, E.; Csicsay, F.; Reblova, K.; Stojiljkovic, M.; Levarski, Z.; Skultety, L.; Kadasi, L.; Soltysova, A. Functional and structural characterisation of 5 missense mutations of the phenylalanine hydroxylase (2017), Gen. Physiol. Biophys., 36, 361-371 .
[Yu 2014] Yu, W.; He, J.; Yang, X.; Zou, H.; Gui, J.; Wang, R.; Yang, L.; Wang, Z.; Lei, Q. Characterization of phenylalanine hydroxylase gene mutations in phenylketonuria in Xinjiang of China (2014), Int. J. Clin. Exp. Med., 7, 4406-4412 .
[Meisburger 2016] Meisburger, S.P.; Taylor, A.B.; Khan, C.A.; Zhang, S.; Fitzpatrick, P.F.; Ando, N. Domain movements upon activation of phenylalanine hydroxylase characterized by crystallography and chromatography-coupled small-angle X-ray scattering (2016), J. Am. Chem. Soc., 138, 6506-6516 .
[Zhang 2016] Zhang, S.; Fitzpatrick, P.F. Identification of the allosteric site for phenylalanine in rat phenylalanine hydroxylase (2016), J. Biol. Chem., 291, 7418-7425 .
[Chadha 2015] Chadha, N.; Tiwari, A.K.; Kumar, V.; Milton, M.D.; Mishra, A.K. In silico thermodynamics stability change analysis involved in BH4 responsive mutations in phenylalanine hydroxylase QM/MM and MD simulations analysis (2015), J. Biomol. Struct. Dyn., 33, 573-583 .
[Carluccio 2016] Carluccio, C.; Fraternali, F.; Salvatore, F.; Fornili, A.; Zagari, A. Towards the identification of the allosteric Phe-binding site in phenylalanine hydroxylase (2016), J. Biomol. Struct. Dyn., 34, 497-507 .
[Reblova 2015] Reblova, K.; Kulhanek, P.; Fajkusova, L. Computational study of missense mutations in phenylalanine hydroxylase (2015), J. Mol. Model., 21, 70 .
[Shen 2016] Shen, N.; Heintz, C.; Thiel, C.; Okun, J.G.; Hoffmann, G.F.; Blau, N. Co-expression of phenylalanine hydroxylase variants and effects of interallelic complementation on in vitro enzyme activity and genotype-phenotype correlation (2016), Mol. Genet. Metab., 117, 328-335 .
[Patel 2016] Patel, D.; Kopec, J.; Fitzpatrick, F.; McCorvie, T.J.; Yue, W.W. Structural basis for ligand-dependent dimerization of phenylalanine hydroxylase regulatory domain (2016), Sci. Rep., 6, 23748 .